MNXR199828: reaction in the MetaNetX namespace

Reaction: hygromycin C (MNXM1559732) + H(+) (MNXM1) + ADP (MNXM40333) = 3-N-methyltalamine (MNXM1559733) + ADP-6''-amino-6''-deoxy-D-glycero-alpha-D-galacto-heptose (MNXM1559734)
Mass and charge balanced.
Compounds:
- hygromycin C (MNXM1559732; metacycM:CPD-25583), C20H42N3O13, charge 3, SMILES C[NH2+][C@H]1C[C@@H]([NH3+])[C@H](O)[C@@H](O[C@@H]2O[C@H](CO)[C@H](O)[C@H](O[C@H]3O[C@H]([C@H]([NH3+])CO)[C@H](O)[C@H](O)[C@H]3O)[C@@H]2O)[C@@H]1O
- H(+) (MNXM1; mnx:PROTON), H, charge 1, SMILES [H+]
- ADP (MNXM40333; chebi:456216), C10H12N5O10P2, charge -3, SMILES NC1=NC=NC2=C1N=CN2[C@@H]1O[C@H](COP(=O)([O-])OP(=O)([O-])[O-])[C@@H](O)[C@H]1O
- 3-N-methyltalamine (MNXM1559733; metacycM:CPD-25584), C13H28N2O8, charge 2, SMILES C[NH2+][C@H]1C[C@@H]([NH3+])[C@H](O)[C@@H](O[C@@H]2O[C@H](CO)[C@H](O)[C@H](O)[C@@H]2O)[C@@H]1O
- ADP-6''-amino-6''-deoxy-D-glycero-alpha-D-galacto-heptose (MNXM1559734; metacycM:CPD-25585), C17H27N6O15P2, charge -1, SMILES NC1=C2N=CN([C@@H]3O[C@H](COP(=O)([O-])OP(=O)([O-])O[C@H]4O[C@H]([C@H]([NH3+])CO)[C@H](O)[C@H](O)[C@H]4O)[C@@H](O)[C@H]3O)C2=NC=N1

The same reaction in each source database:
- MetaCyc RXN-23140: 3-N-methyltalamine + ADP-6''-amino-6''-deoxy-D-glycero-alpha-D-galacto-heptose => hygromycin C + ADP + H+
